# MTNR1A-RAC1 complex

Organism: Homo sapiens
Source: CORUM
Cell line: HEK 293 cells
Purification: tandem affinity purification
Reference: PMID 17215244

Subunits (2):
- MTNR1A (melatonin receptor 1A): Melatonin receptor type 1A
- RAC1 (Rac family small GTPase 1): Ras-related C3 botulinum toxin substrate 1

Functions: G protein-coupled receptor signaling pathway
